Reaction: anthranilate (MNXM188) = 2-Formaminobenzoylacetate (MNXM91889)
Not balanced or not checked.
Compounds:
- anthranilate (MNXM188; chebi:16567), C7H6NO2, charge -1, SMILES NC1=C(C(=O)[O-])C=CC=C1
- 2-Formaminobenzoylacetate (MNXM91889; chebi:1098), C10H9NO4, charge 0, SMILES O=CNC1=C(C(=O)CC(=O)O)C=CC=C1

The same reaction in each source database:
- KEGG: Anthranilate <=> 2-Formaminobenzoylacetate
- ModelSEED: Anthranilate = 2-Formaminobenzoylacetate

Names: R00991

Source identifiers: KEGG R00991, ModelSEED rxn00732
MetaNetX MNXR106777
